Pathway figure: Summary schematic illustrating the adaptations of select genes of the IGF-1/PI3K/Akt pathway involved in protein synthesis and degradation analyzed in the plantaris muscle
Paper: ELECTROMECHANICAL MODULATION OF CATABOLIC AND ANABOLIC PATHWAYS IN CHRONICALLY INACTIVE, BUT NEURALLY INTACT, MUSCLES. Jung A. Kim, et al. Muscle Nerve. ;42(3):410-421. PMC2950751, Figure 9
Possible Homo sapiens genes, matched automatically to the figure's text: IRS1, SMAD2, SMAD3, MTOR

Caption: Summary schematic illustrating the adaptations of select genes of the IGF-1/PI3K/Akt pathway involved in protein synthesis and degradation analyzed in the plantaris muscle. Phosphorylated (p) proteins analyzed are noted in bold and dark gray and mRNA analyses are noted in bold and shaded in light gray. ◇ indicates up-regulation after SI and down-regulation after electromechanical stimulation; ⇔ indicates no change after either SI or electromechanical stimulation; ▽ indicates down-regulation after SI and electromechanical stimulation.
